Candidate Homo sapiens genes, from OCR of the figure and alias matching: ERBB4, IRS1, PIK3CB, PIK3C2G, SHC1, NTRK1, EGF, NR4A3, NCOA2, CDKN2A, FLNA, CDK6, CDKN2C, CDC25C, AR, TGFB3, CDKN1B, RB1, TES, ETV1, ERG, SKP2, CYP17A1, GNRH1, BIRC5

Caption: Three major signaling pathways are altered in prostate cancers. (A) Genes altered in the RAS-PI3K-AKT pathway. (B) Genes altered in the AR signaling pathway. (C) Genes altered in the RB signaling pathway. The activated genes are colored in a red gradient, and the inactivated genes are colored in a blue gradient according to the percentage of alterations in the 14 prostate cancer samples. The darker the color, the greater the percentage.
Paper: RNA-seq analysis of prostate cancer in the Chinese population identifies recurrent gene fusions, cancer-associated long noncoding RNAs and aberrant alternative splicings. Shancheng Ren, et al. Cell Res. 2012 May;22(5):806-821. PMC3343650, F5
Pathway figure: Three major signaling pathways are altered in prostate cancers
